Regulator: NELFA (negative elongation factor complex member A)
Species: Homo sapiens
Database: CollecTRI2
Regulator class: candidate transcription cofactor
Content: signed links from curated resources and from text mining of abstracts (ExTRI2); counts in brackets are statements of an increase or a decrease

Targets with no sign in the literature, given a positive sign by the database's default rules (4):
- CCR7 (C-C motif chemokine receptor 7): ExTRI2; PMID 32544250
- EGR3 (early growth response 3): ExTRI2; PMID 32544250
- GLI2 (GLI family zinc finger 2): ExTRI2; PMID 32544250
- TGFB1 (transforming growth factor beta 1): ExTRI2; PMID 32544250
